A KEGG ortholog group

## Pathways
* Autophagy - yeast (map04138)

## Functional classification
* KEGG Orthology (KO) > Brite Hierarchies > Protein families: metabolism > Peptidases and inhibitors
* KEGG Orthology (KO) > Brite Hierarchies > Protein families: genetic information processing > Chaperones and folding catalysts
* Enzymes > 3. Hydrolases > 3.4  Acting on peptide bonds (peptidases) > 3.4.21  Serine endopeptidases > 3.4.21.48  this ortholog
* Peptidases and inhibitors > Serine peptidases > Family S8: subtilisin family
* Chaperones and folding catalysts > Intramolecular chaperones > Subtilisin family

The ortholog described above: cerevisin
KEGG ortholog K01336
Symbol: PRB1
EC: 3.4.21.48, 3.4.21.-

## Genes in model organisms
* Saccharomyces cerevisiae (budding yeast): PRB1, YSP3
* Schizosaccharomyces pombe (fission yeast): isp6, psp3

## Cross-references
* COG: COG1404

## References
* Moehle CM et al. Protease B of the lysosomelike vacuole of the yeast Saccharomyces cerevisiae is homologous to the subtilisin family of serine proteases. Mol Cell Biol 7:4390-9 (1987) PMID:3325823
* Perez J et al. Upregulation of the PRB1 gene in the Saccharomyces cerevisiae rim101Delta mutant produces proteolytic artefacts that differentially affect some proteins. Yeast 27:575-81 (2010) PMID:20641016
